One subsystem of Imam2011_RhodobacterSphaeroides_MetabolicNetwork (BioModels MODEL1106220000), a genome-scale metabolic model of Cereibacter sphaeroides: 148 reactions.

Boundary reactions, extracellular, leaves the system: L-Arginine; L-Histidine; L-Lysine; L-Cysteine; L-Glutamine; L-Leucine; L-Isoleucine; L-Valine; L-Methionine; D-Alanyl-D-alanine; Glutathione; Glutathionedisulfide; Cobamidecoenzyme; Cu2+; Zinc; Mn2; Fe2; Co2; Heme; Thiosulfate; sulfate; Molybdate; putrescine; spermidine; betaine; L-proline; choline; Maltose; D-Sorbitol; Mannitol; Sucrose; alpha,alpha-Trehalose; Glycerol; D-Ribose; D-Xylose; D-Fructose; Orthophosphate; L-Glutamate; L-Aspartate; L-Asparagine; H2O; NH3; Sodium; Calcium; CO2; Oxygen; Succinate; (S)-Malate; Fumarate; Pyruvate; 2-Oxobutanoate; 2-Oxopentanoicacid; 3'-AMP; 3'-UMP; 3'-GMP; 3'-CMP; D-Alanine; L-Alanine; Glycine; Citrate; D-Mannose; Nickel; D-Glucose; Acetate; L-Phenylalanine; L-Tryptophan; L-Serine; L-Threonine; Glyoxylate; Formate; Formaldehyde; L-Ornithine; Urea; beta-Alanine; Uracil; Cytosine; Benzoate; (R)-Lactate; (S)-Lactate; (R)-Malate; Magnesium; D-Gluconicacid; D-Glucuronate; Potassium; Adenine; Thymine; Guanine; Riboflavin; Hypoxanthine; Xanthine; 5,6-Dihydrouracil; Cobinamide; Taurine; D-Glycerate; Ethanol; Hydrogen; D-Phenylalanine; Nitrite; Nitrate; Nitrogen; Propanoate; D-Arabitol; L-Cysteate; D-Aspartate; 2',3'-CyclicAMP; 2',3'-CyclicCMP; 2',3'-CyclicUMP; 2',3'-CyclicGMP; D-Arabinose; Xylitol; Cholinephosphate; Ribitol; Glycolate; 2-Oxoglutarate; 4-Hydroxy-2-oxoglutarate; D-Altronate; Deoxyribose; Cys-Gly; Hippurate; Chitobiose; D-1-Aminopropan-2-olO-phosphate; Acetamide; (R)-2-Methylmalate; 3-Phospho-D-glycerate; Hydrogensulfide; Biotin; Nicotinate; Photon; Dimethylsulfoxide; Dimethylsulfide; thiamine; Methanol; 5'-Methylthioadenosine; Glycolaldehyde; Methanethiol; meso-Tartaricacid; 4-Coumarate; Selenide; 5-Methylcytosine; Aminoacetaldehyde; Ethanolamine; Dethiobiotin; 5'-Deoxyadenosine; H; 3-Sulfopyruvate; 4-Aminobutyraldehyde; D-Proline; Sulfite.

Subsystem: Exchange reaction